sulfur disproportionation II (aerobic) (MetaCyc pathway; reactions matched in BKMS-react)

- sulfur oxygenase/reductase (EC 1.13.11.55): 4 sulfur + 4 H2O + O2 = 2 hydrogen sulfide + 2 sulfite
   note: natural substrates
   ids: KEGG R07365; MetaCyc 1.13.11.55-RXN; BRENDA BR48661
Gene names in square brackets are Swiss-Prot proteins with that EC number.